Mumps
KEGG disease H00396
Category: Viral infectious disease

Mumps is an acute systemic viral infection classically manifested by inflammation of parotid glands and fever. Mortality is rare, but it is often accompanied by more serious complications such as aseptic meningitis, pediatric deafness, and orchitis.

Pathogens
* Mumps virus

Classification
* Human diseases in ICD-11 classification > 01 Certain infectious or parasitic diseases > Certain other viral diseases > 1D80  Mumps
* Genome-based classification of infectious diseases > Viral infections > Infections caused by -ssRNA viruses
* Infectious diseases by law in Japan [br08406.html]

Cross-references
* ICD-11: 1D80
* MeSH: D009107
* MedlinePlus: 001557

References
* Campos-Outcalt D. Mumps epidemic in 2006: are you prepared to detect and prevent it? J Fam Pract 55:500-2 (2006)
* MacDonald N et al. Mumps is back: why is mumps eradication not working? Adv Exp Med Biol 697:197-220 (2011) doi:10.1007/978-1-4419-7185-2_14
* Barskey AE et al. Mumps resurgences in the United States: A historical perspective on unexpected elements. Vaccine 27:6186-95 (2009) doi:10.1016/j.vaccine.2009.06.109
